# UDP-N-acetyl-D-glucosamine:beta-D-mannosyl-glycoprotein 4-beta-N-acetyl-D-glucosaminyltransferase
KEGG reaction R07259

## Equation
UDP-N-acetyl-alpha-D-glucosamine + beta-D-Mannosyl-R <=> UDP + 4-(N-Acetyl-beta-D-glucosaminyl)-beta-D-mannosyl-R

## Compounds
  UDP (C00015, C9H14N2O12P2)
  UDP-N-acetyl-alpha-D-glucosamine (C00043, C17H27N3O17P2)
  beta-D-Mannosyl-R (C04942, C6H11O6R)
  4-(N-Acetyl-beta-D-glucosaminyl)-beta-D-mannosyl-R (C15544, C14H24NO11R)

## Substrate-product pairs
  UDP / UDP-N-acetyl-alpha-D-glucosamine (RC00005)
  beta-D-Mannosyl-R / 4-(N-Acetyl-beta-D-glucosaminyl)-beta-D-mannosyl-R (RC00049)

## Enzymes
  beta-1,4-mannosyl-glycoprotein 4-beta-N-acetylglucosaminyltransferase (EC 2.4.1.144)
